Reaction: choline sulfate (MNXM1364530) [side 1] + H(+) (MNXM1) [side 1] + ADP (MNXM40333) [side 1] + phosphate (MNXM9) [side 1] = choline sulfate (MNXM1364530) [side 2] + ATP (MNXM3) [side 1] + H2O (WATER) [side 1]
Mass and charge balanced. Transport between compartments.
Compounds:
- choline sulfate (MNXM1364530; chebi:16822), C5H13NO4S, charge 0, SMILES C[N+](C)(C)CCOS(=O)(=O)[O-]
- H(+) (MNXM1; mnx:PROTON), H, charge 1, SMILES [H+]
- ADP (MNXM40333; chebi:456216), C10H12N5O10P2, charge -3, SMILES NC1=NC=NC2=C1N=CN2[C@@H]1O[C@H](COP(=O)([O-])OP(=O)([O-])[O-])[C@@H](O)[C@H]1O
- phosphate (MNXM9; chebi:43474), HO4P, charge -2, SMILES [H]OP(=O)([O-])[O-]
- ATP (MNXM3; chebi:30616), C10H12N5O13P3, charge -4, SMILES NC1=NC=NC2=C1N=CN2[C@@H]1O[C@H](COP(=O)([O-])OP(=O)([O-])OP(=O)([O-])[O-])[C@@H](O)[C@H]1O
- H2O (WATER; mnx:WATER), H2O, charge 0, SMILES [H]O[H]

The same reaction in each source database:
- ModelSEED: H2O [inside] + ATP [inside] + Choline sulfate [outside] = ADP [inside] + Phosphate [inside] + H+ [inside] + Choline sulfate [inside]

Names: Choline ABC transport; CHOLSabc; Choline sulfate ABC transporter; choline sulfate transport in via ABC system

Source identifiers: ModelSEED rxn05184, ModelSEED rxn12738
MetaNetX MNXR198912
